# Protein kinase (gene dik, UniProt Q9H4D1, HMDBP09484)

Organism: Homo sapiens
Type: enzyme
General function: Involved in protein kinase activity
Domains: Ank (PF00023), Pkinase (PF00069)

## Associated metabolites
Adenosine triphosphate; ADP

## Gene Ontology
Function: atp binding; protein serine/threonine kinase activity; protein kinase activity; adenyl ribonucleotide binding; adenyl nucleotide binding; purine nucleoside binding; nucleoside binding; kinase activity; transferase activity; binding; catalytic activity; transferase activity, transferring phosphorus-containing groups
Process: metabolic process; cellular metabolic process; phosphorus metabolic process; phosphate metabolic process; phosphorylation; protein amino acid phosphorylation

## References
PMID 10948194